Pathway figure: Signaling pathway of PCSK9 in cancer
Paper: Targeting Pathways Implicated in Cholesterol Metabolism for Novel Cancer Therapy. Yi Zhou, et al. Cancers (Basel). 2026 Feb;18(3). PMC12896992, F9
Automatic matches of the figure's words to Homo sapiens gene names (unchecked): PCSK9, CDH1, LDLR, CTNNB1

Caption: Signaling pathway of PCSK9 in cancer. PCSK9/LDLR complex activates the PI3K/Akt and other signaling cascades, which leads to initiation of EMT process and causes colon cancer. It also activates the SQLE, caspase-3, and E-cadherin, which are responsible for many types of cancer. Abbreviations: Akt, Ak strain transforming; CD8 + T, CD8-positive T lymphocyte; E-cadherin, epithelial cadherin; EMT, epithelial–mesenchymal transition; LDLR, low-density lipoprotein receptor; PCSK9: proprotein convertase subtilisin/kexin type 9; PD-1, programmed cell death protein 1; PI3K, phosphoinositide 3-kinase; SQLE, squalene epoxidase
